CHRM2: innate immunity interactions
Curated in InnateDB. Organism: Homo sapiens.

CHRM2 interacts with ELAVL1 (physical association; CHRM2 rna). anti bait coimmunoprecipitation, epithelial cell, cervical cancer cell line, PMID 19322201